Organism: Pseudomonas aeruginosa PAO1
Location: Cytoplasmic

Protein: rhamnosyltransferase chain A (rhlA, PA3479)